Pathway: isopentenyl diphosphate biosynthesis via DXP pathway
Organism: Alteromonas mediterranea (strain DSM 17117 / CIP 110805 / LMG 28347 / Deep ecotype)

Class: Isoprenoid biosynthesis

Sub-pathway: isopentenyl diphosphate from 1-deoxy-D-xylulose 5-phosphate
Step 2 of 6: 2-C-methyl-D-erythritol 4-phosphate cytidylyltransferase, gene ispD1 (MADE_1003385), UniProt B4RZG5, EC 2.7.7.60
  2-C-methyl-D-erythritol 4-phosphate + CTP + H(+) = 4-CDP-2-C-methyl-D-erythritol + diphosphate [RHEA:13429]
  Function: Catalyzes the formation of 4-diphosphocytidyl-2-C-methyl-D-erythritol from CTP and 2-C-methyl-D-erythritol 4-phosphate (MEP).
  Evidence for the pathway: by sequence model
Step 5 of 6: 4-hydroxy-3-methylbut-2-en-1-yl diphosphate synthase (flavodoxin), gene ispG (MADE_1005215), UniProt B4RV89, EC 1.17.7.3
  (2E)-4-hydroxy-3-methylbut-2-enyl diphosphate + oxidized [flavodoxin] + H2O + 2 H(+) = 2-C-methyl-D-erythritol 2,4-cyclic diphosphate + reduced [flavodoxin] [RHEA:43604]
  Cofactors: [4Fe-4S] cluster
  Evidence for the pathway: by sequence model
